MNXR99310: Beta oxidation of fatty acid

Reaction: NADH [side 1] + acetyl-CoA [side 1] + C14:3 fatty acyl-coa, derived from C18:3 [side 1] + NADP(+) [side 1] + H2O2 [side 1] = C16:4 fatty acyl-coa, derived from C18:4 [side 1] + CoA [side 1] + O2 [side 1] + NADPH [side 2] + NAD(+) [side 1] + H2O [side 1]
Not balanced or not checked. Transport between compartments.

The same reaction in each source database:
- BiGG FAOXC164_4Z_7Z_10Z_13Zx (Beta oxidation of fatty acid): Acetyl-CoA [peroxisome] + Hydrogen peroxide [peroxisome] + Nicotinamide adenine dinucleotide - reduced [peroxisome] + Nicotinamide adenine dinucleotide phosphate [peroxisome] + C14:3 fatty acyl-coa, derived from C18:3 [peroxisome] = Coenzyme A [peroxisome] + H2O H2O [peroxisome] + Nicotinamide adenine dinucleotide [peroxisome] + Nicotinamide adenine dinucleotide phosphate - reduced [mitochondrion] + O2 O2 [peroxisome] + C16:4 fatty acyl-coa, derived from C18:4 [peroxisome]
